Pathway figure: Differential distribution of steroid hormone signaling networks in the human choroid-retinal pigment epithelial complex
Paper: Differential distribution of steroid hormone signaling networks in the human choroid-retinal pigment epithelial complex. Sydney M. Galindez, et al. BMC Ophthalmol. 2022;22:406. PMC9583547, F3
Possible Homo sapiens genes, matched automatically to the figure's text: NR3C1, SRC, GRB2, EGFR, HRAS, RAF1, MAP2K1
Possible Mus musculus genes, matched automatically to the figure's text: Nr3c1, Src, Grb2, Egfr, Hras, Raf1, Map2k1

Caption: When the classical glucocorticoid receptor (GR) is unbound to its ligand, it is bound to a multiprotein complex of molecular chaperones. Upon binding to its appropriate ligand, GR undergoes conformational changes, dissociating from the molecular chaperones. As a result, its nuclear localization signal is exposed and the GR is translocated to the nucleus [, ]. The genomic actions of glucocorticoids include either transcriptional activation of genes or the transcriptional repression of genes. Transactivation consists of activation of glucocorticoid response elements (GREs) and transcription of anti-inflammatory and regulator proteins [, ]. The GR complex can also bind to GREs within the GILZ promoter, initiating the transcription of the Glucocorticoid-induced leucine zipper protein (GILZ), a mediator of glucocorticoid effects []. Transrepression consists of the GR complex binding to transcription factor subunits, preventing their association to DNA and their co-activators [, ];. Glucocorticoids (GCs) are also involved in non-genomic signaling. GCs have been shown to inhibit the GRB2-RAF-MEK1 pathway in A549 cells by blocking GRB2 recruitment []. The pathway leads to the downstream phosphorylation of cytosolic phospholipase A2 and consequent liberation of arachidonic acid and pro-inflammatory proteins [, ]. Pie charts adjacent to proteins represent the protein’s relative abundance in the periphery (blue), macula (orange), and fovea (gray) based on the mass spectrometry data provided by the Skeie and Mahajan [] study
